Regulon: ArsR regulon
Species: Mycobacterium tuberculosis H37Rv
Database: RegPrecise 3
Biological process: Arsenic resistance
Effector: Arsenite; Arsenate
Regulator family: ArsR
Regulator locus tag: Rv2642
Regulog: ArsR - Mycobacteriaceae
Regulator type: Transcription factor
Regulation mode: repressor
Size: 3 genes in 2 operons
Method: comparative genomics reconstruction; positions are relative to the first gene's start codon

Regulated operons:
Operon arsR-arsB
  Site: TATTGATGTATGTCGAAT at -9 (score 5)
  arsR (Rv2642): Arsenic resistance transcriptional regulator ArsR, ArsR family
  arsB (Rv2643): Arsenite efflux membrane protein
Operon PF00903
  Sites: CCTTGACATATATCAAAG at -82 (score 5); TTTTGATATAAGTCAAAC at -37 (score 4.9)
  PF00903 (Rv2641): Glyoxalase/Bleomycin resistance protein/Dioxygenase superfamily
